Betaine biosynthesis via choline pathway in Stutzerimonas stutzeri (strain A1501) (Pseudomonas stutzeri)

Class: Amine and polyamine biosynthesis

Sub-pathway: betaine from betaine aldehyde
Step 1 of 1: Betaine aldehyde dehydrogenase, gene betB (PST_1745), UniProt A4VKC2, EC 1.2.1.8
  betaine aldehyde + NAD(+) + H2O => glycine betaine + NADH + 2 H(+) [RHEA:15305]
  Cofactors: K(+)
  Evidence for the pathway: by sequence model
